mmu-miR-411-5p
Mus musculus, miRTarBase

Content: experimentally tested microRNA to target interactions; genes are those of the organism named

Weak evidence from HITS-CLIP, PMID 21258322 (3):
- Tecpr2 (tectonin beta-propeller repeat containing 2)
- Syt7 (synaptotagmin VII)
- Clns1a (chloride channel, nucleotide-sensitive, 1A)

Weak evidence from HITS-CLIP, PMID 23142080 (1):
- Krtap10-31 (keratin associated protein 10-31)

Weak evidence from HITS-CLIP, PMID 23597149 (1):
Pappa2

Weak evidence from HITS-CLIP, PMID 25083871 (3):
- Atp8b1 (ATPase, class I, type 8B, member 1)
- Grk3 (G protein-coupled receptor kinase 3)
- Mrpl35 (mitochondrial ribosomal protein L35)
